Complex: Srf-Myocd-Msx1 complex
Species: Rattus norvegicus
Database: CORUM
Description: Msx1 or Msx2 formed a ternary complex with SRF and myocardin and inhibited the binding of SRF or SRF/myocardin to the CArG-box motif, resulting in inhibition of their transcription.
Functions: regulation of RNA biosynthetic process; regulation of transcription, DNA-templated
Purification: coimmunoprecipitation
Reference: PMID 17030628

Subunits (3):
- Myocd (myocardin): Myocardin
- Msx1 (msh homeobox 1): Msx-1 protein
- Srf (serum response factor): Serum response factor
